Organism: Homo sapiens

Causal relations, from stimulus to outcome:
FASLG (Tumor necrosis factor ligand superfamily member 6) up-regulates the activity of FAS by binding.
  Evidence (PMID 14965271; Homo sapiens): Fas (CD95) is activated by its natural ligand FasL
  Evidence (PMID 9228058; Homo sapiens, HEK-293 cell, kidney): The death-inducing receptor fas is activated when cross-linked by the type ii membrane protein faslg (fasl)

TAX1BP1 (Tax1-binding protein 1) up-regulates the activity of TNFAIP3 by binding.
  Evidence (PMID 10435631; Homo sapiens, T-lymphocyte, leukemia cell): Tx1bp1 appears to be a novel a20-binding protein which mediate the anti-apoptotic activity of a20; tax1bp1 phosphorylation was pivotal for cytokine-dependent interactions among tax1bp1, a20, itch and rnf11 and downregulation of signaling by the transcription factor nf-Kb.

RNF11 (RING finger protein 11) up-regulates the activity of ITCH by binding.
  Evidence (PMID 19131965; Homo sapiens, breast cancer cell): Rnf11, together with tax1bp1 and itch, is an essential component of an a20 ubiquitin-editing protein complex; rnf11 is required for a20 to interact with and inactivate rip1 to inhibit tnf-mediated nf-_kb activation.

SCF-betaTRCP (complex: SKP1, CUL1, BTRC) up-regulates the activity of NfKb-p65/p50 (complex) by ubiquitination.
  Evidence (PMID 11295495; Chlorocebus aethiops): The scf-betatrcp complex is responsible for the ubiquitination of p100 and p105 following their phosphorylation by ikk.

TNFAIP3 (Tumor necrosis factor alpha-induced protein 3) down-regulates the activity of TRAF6 by deubiquitination.
  Evidence (PMID 18164316; Homo sapiens): A20 is a deubiquitinating enzyme (dub) for lys63-linked polyubiquitinated signaling mediators such as traf6

TNFAIP3 down-regulates the quantity of RIPK1 by ubiquitination.
  Evidence (PMID 15258597; Homo sapiens): The amino-terminal domain of A20, which is a de-ubiquitinating (DUB) enzyme of the OTU (ovarian tumour) family, removes lysine-63 (K63)-linked ubiquitin chains from receptor interacting protein (RIP), an essential mediator of the proximal TNF receptor 1 (TNFR1) signalling complex. The carboxy-terminal domain of A20, composed of seven C2/C2 zinc fingers, then functions as a ubiquitin ligase by polyubiquitinating RIP with K48-linked ubiquitin chains, thereby targeting RIP for proteasomal degradation.
  Evidence (PMID 15258597; Homo sapiens): A20The carboxy-terminal domain of A20, composed of seven C2/C2 zinc fingers, then functions as a ubiquitin ligase by polyubiquitinating RIP with K48-linked ubiquitin chains, thereby targeting RIP for proteasomal degradation.

FAS (Tumor necrosis factor receptor superfamily member 6) up-regulates the activity of FAS by binding.
  Evidence (PMID 14585074; Homo sapiens): The fas receptor, upon binding to the fasl, trimerizes
  Evidence (PMID 19305384; Homo sapiens, B-lymphocyte): Fas/FasL, TRAIL/DR4, TRAIL/DR5 and TNF-alpha/TNFR1 are ligand/receptor pairs of the tumor necrosis factor/nerve growth factor family, which are able to induce apoptosis by trimerization of the receptor by its corresponding ligand.

FAS up-regulates the activity of RIPK1 by binding.
  Evidence (PMID 7538908; Mus musculus, NIH-3T3 cell): Fas associates with rip. Rip is a novel form of apoptosis-inducing protein

FAS up-regulates the activity of FADD by binding.
  Evidence (PMID 21959933; Homo sapiens): Aggregation-induced conformational changes in fas lead to the formation of the death-inducing signalling complex (disc) which involves recruitment of the adaptor protein fadd/mort1 through a homotypic interaction of death domains, present in both the intracellular region of fas and the c-terminus of fadd.

ITCH (E3 ubiquitin-protein ligase Itchy homolog) up-regulates the activity of TNFAIP3 by binding.
  Evidence (PMID 18246070; Homo sapiens, T-lymphocyte, leukemia cell): Here we demonstrate that the regulatory molecule tax1bp1 recruited the e3 ligase itch to a20 via two 'ppxy' motifs. Itch was essential for the termination of tumor necrosis factor receptor signaling by controlling a20-mediated recruitment and inactivation of rip1. (abstract)

NfKb-p65/p50 (complex: NFKB1, RELA) up-regulates Inflammation (phenotype) (indirect).
  Evidence (PMID 25309941): Following GSK3β activation, NF-κB is translocated from the cytoplasm to the nucleus and binds transcriptional sites with CBP leading to an increase in the transcription of pro-inflammatory cytokines (IL-1β, TNF-α, and IL-6).
  Evidence (PMID 24168260; Homo sapiens): NF-κB, which can be activated by mitogen-activated protein kinases (MAPKs) (12), is responsible for the transcription of inflammatory factors and profibrotic cytokines, which promote an inflammatory response and fibrosis
  Evidence (PMID 20457564; Homo sapiens): The nuclear factor NF-kappaB pathway has long been considered a prototypical proinflammatory signaling pathway, largely based on the role of NF-kappaB in the expression of proinflammatory genes including cytokines, chemokines, and adhesion molecules.

NfKb-p65/p50 (complex) up-regulates Proliferation (phenotype) (indirect).
  Evidence (PMID 22021368; Homo sapiens): In normal hematopoiesis, AML1 suppresses NF-κB signaling and thus may contribute to inhibition of excessive proliferation of hematopoietic cells.
  Evidence (PMID 11359934; Homo sapiens): The nuclear factor-kappaB (NF-kappaB) family of transcription factors has been shown to regulate proliferation in several cell types.

NfKb-p65/p50 (complex) increases the expression of TNF by transcriptional regulation (indirect).
  Evidence (PMID 20219869; Homo sapiens, skeletal muscle): Once in the nucleus, NF-kB can induce the transcription of iNOS, TNF-alpha, and IL-1, which may then promote further NF-kB activation, as well as elevate the expression of other inflammatory mediators such as CCL2 and IL-6.

TNF (Tumor necrosis factor) up-regulates the activity of NfKb-p65/p50 (complex) (indirect).
  Evidence (PMID 8530143; Homo sapiens): Data from our laboratory demonstrate that the TNF signal transduction pathway-mediating NF-kappa B activation involves two phospholipases, a phosphatidylcholine-specific phospholipase C (PC-PLC) and an endosomal acidic sphingomyelinase (aSMase). The aSMase activation by TNF is secondary to the generation of 1,2-diacylglycerol (DAG) produced by a TNF-responsive PC-PLC. SMase and its product ceramide induce degradation of the NF-kappa B inhibitor I kappa B as well as NF-kappa B activation.

TNF up-regulates Inflammation (phenotype) (indirect).
  Evidence (PMID 18231581; Homo sapiens): Induction and over-production of proinflammatory cytokines and chemokines, such as IL-6, IL-8, TNF-a and INF-c, were considered to be main mediators in the pathogenesis of SARS

TNF up-regulates the activity of Inflammation (phenotype) (indirect).
  Evidence (PMID 23685857; Homo sapiens): Tumor necrosis factor α (TNF-α, also known as cachectin) is a strong pro-inflammatory cytokine which plays an important role in the immune system during inflammation, cell proliferation, differentiation and apoptosis

TNF up-regulates the activity of TNFRSF1A by binding.
  Evidence (PMID 17151142; Homo sapiens): TNF-α has two distinct plasma membrane receptors known as p55 and p75. These data indicate that myogenic activation of p38 requires TNF-alpha receptor-mediated signaling
  Evidence (PMID 14732063; Homo sapiens): Tumour necrosis factor (TNF) exerts two main effects: a beneficial one as an anti-infection, anti-tumour cytokine, and a detrimental one in the systemic inflammatory response syndrome (SIRS). Two receptors (TNF-R) mediate these effects. two distinct types of TNF-Rs have been identified and molecularly cloned: TNF-R55 (also referred to as TNFR1, p55 or CD120a) and TNF-R75 (also called TNFR2, p75 or CD120b)
  Evidence (PMID 21133840; Homo sapiens): TNF alpha and IFN gamma exhibit a cross-talk at the level of TNFR1 to induce activation of macrophages
  Evidence (PMID 23070005; Homo sapiens): For TNFR1, the cytokine TNFα binds to the receptor and triggers its trimerization, which leads to the assembly of the receptor complex and initiation of signaling.
  Evidence (PMID 10634209; Homo sapiens): TNF-induced apoptosis is mediated primarily through the activation of type I receptors
  Evidence (PMID 11502070; Homo sapiens): Binding of tnf to the extracellular domain of tnfrsf1a leads to homotrimerization.

FADD (FAS-associated death domain protein) up-regulates the activity of RIPK1 by binding.
  Evidence (PMID 21525013; Homo sapiens): Rip1 is required for the formation of a rip1/fadd/caspase-8 complex that drives caspase-8 activation, cleavage of bid into tbid, mitochondrial outer membrane permeabilization, full activation of caspase-3 and caspase-dependent apoptosis. Tweak induces assembly of a death-signaling complex containing rip1, fadd, and caspase-8
  Evidence (PMID 22890322; Homo sapiens): Rip1 is required for the formation of a rip1/fadd/caspase-8 complex that drives caspase-8 activation, cleavage of bid into tbid, mitochondrial outer membrane permeabilization, full activation of caspase-3 and caspase-dependent apoptosis. Tweak induces assembly of a death-signaling complex containing rip1, fadd, and caspase-8

RIPK1 (Receptor-interacting serine/threonine-protein kinase 1) up-regulates the activity of FAS by binding.
  Evidence (PMID 18545270; Homo sapiens): The death domain of the rip1 kinase binds to death receptors such as fas that is required for caspase 8 activation and apoptosis

RIPK1 up-regulates the activity of RIPK1 by phosphorylation at Ser161 (IADLGLAsFKMWSKL), Ser20 (KSSDFLEsAELDSGG), Ser14 (LNVIKMKsSDFLESA), Ser15 (NVIKMKSsDFLESAE), Ser166 (LASFKMWsKLNNEEH).
  Evidence (PMID 18408713; in vitro): These data suggest that Ser14/15, Ser20, Ser161 and Ser166 represent autophosphorylation sites in vitro, detected in the RIP1 kinase assay (Fig. 1)

RIPK1 up-regulates the activity of TRAF6 by binding.
  Evidence (PMID 20404851; Homo sapiens): Collectively, TRIF forms a multiprotein signaling complex along with TRAF6, TRADD, Pellino-1 and RIP1 for the activation of TAK1, which in turn activates the NF-_B and MAPK pathways.

RIPK1 up-regulates the activity of MAP3K7 by binding.
  Evidence (PMID 21133840; Homo sapiens): RIP-1 recruitment of MEKK-3 and transforming growth factor-beta (TGFbeta)-activated kinase (TAK1) subsequently activates the IKK (inhibitor of κB kinase) complex

RIPK1 up-regulates the activity of IKK-complex (complex) by binding.
  Evidence (PMID 10795740; Mus musculus, fibroblast): We found that TNF-R1-mediated IKK activation requires both RIP and TRAF2 proteins. Although TRAF2 or RIP can be independently recruited to the TNF-R1 complex, neither one of them alone is capable of transducing the TNF signal that leads to IKK activation

RIPK1 up-regulates the activity of TAB2 by binding.
  Evidence (PMID 15327770; Homo sapiens, HEK-293 cell): TNF_ induced the polyubiquitination of RIP and the association of polyubiquitinated RIP with TAB2.
  Evidence (PMID 16603398; Homo sapiens, HEK-293 cell, JURKAT cell): Taken together, these results indicate that polyubiquitination of RIP1 mediates the independent re- cruitment of TAB2 and NEMO, which in turn recruits TAK1 and IKK, respectively, to TNF-R1.

RIPK1 up-regulates the activity of TAB3 by binding.
  Evidence (PMID 19927120; Homo sapiens): Tab2 and tab3 activate the jun n-terminal kinase and nuclear factor-kappab pathways through the specific recognition of lys 63-linked polyubiquitin chains by its npl4 zinc-finger (nzf) domain.

TRAF6 (TNF receptor-associated factor 6) up-regulates the activity of TRAF6 by ubiquitination.
  Evidence (PMID 18758450; Homo sapiens): Here we report that the ubiquitin ligase (e3) traf6 interacts with a consensus motif present in tbetari. The tbetari-traf6 interaction is required for tgf-beta-induced autoubiquitylation of traf6 and subsequent activation of the tak1-p38/jnk pathway, which leads to apoptosis.
  Evidence (PMID 17135271; Homo sapiens, HEK-293 cell): These data establish a signaling cascade in which regulated site-specific Lys-63-linked TRAF6 auto-ubiquitination is the critical upstream mediator of IKK.

TRAF6 up-regulates the activity of TAB2 by binding.
  Evidence (PMID 25290089; Homo sapiens): The irak1/traf6 complex can also activate jnk and p38 signalling through assembly of a catalytically active tab2-tab3-tak1 complex.

TRAF6 up-regulates the activity of MAP3K7 by ubiquitination at Lys34 (NFEEIDYkEIEVEEV).
  Evidence (PMID 18758450; Homo sapiens): Intriguingly, TGF-beta-induced TRAF6-mediated Lys 63-linked polyubiquitylation of TAK1 Lys 34 correlates with TAK1 activation. Our data show that TGF-beta specifically activates TAK1 through interaction of TbetaRI with TRAF6, whereas activation of Smad2 is not dependent on TRAF6.

TRAF6 up-regulates the activity of TAB3 by binding.
  Evidence (PMID 25290089; Homo sapiens): The irak1/traf6 complex can also activate jnk and p38 signalling through assembly of a catalytically active tab2-tab3-tak1 complex.

MAP3K7 (Mitogen-activated protein kinase kinase kinase 7) up-regulates the activity of NfKb-p65/p50 (complex) (indirect).
  Evidence (PMID 9480845; Homo sapiens): Overexpression of tak1 together with its activator protein, tak1 binding protein 1 (tab1), induced the nuclear translocation of nf-kappa b p50/p65 heterodimer accompanied by the degradation of i kappa b alpha and i kappa b beta, and the expression of kappa b-dependent reporter gene...[]...These Results suggest that tak1 induces nf-kappa b activation through a novel nik-independent signaling pathway

MAP3K7 up-regulates the activity of IKK-complex (complex) by phosphorylation.
  Evidence (PMID 21232017; Homo sapiens): Tak1 become activated and then phosphorilates and activates ikk2 whic in turn now phosphorylates ikba, marking it for k48-ubiquitination and proteasomal degradation.
  Evidence (PMID 21133840; Homo sapiens): RIP-1 recruitment of MEKK-3 and transforming growth factor-beta (TGFbeta)-activated kinase (TAK1) subsequently activates the IKK (inhibitor of κB kinase) complex

MAP3K7 up-regulates the activity of MAP3K7 by phosphorylation at Ser192 (HMTNNKGsAAWMAPE), Thr178 (LKICDFGtACDIQTH), Thr184 (GTACDIQtHMTNNKG), Thr187 (CDIQTHMtNNKGSAA).
  Evidence (PMID 10702308; Homo sapiens): A mutant of TAK1 that lacks kinase activity is not phosphorylated either following IL-1 treatment or when coexpressed with TAB1, indicating that TAK1 phosphorylation is due to autophosphorylation. Furthermore, mutation to alanine of a conserved serine residue (Ser-192) in the activation loop between kinase domains VII and VIII abolishes both phosphorylation and activation of TAK1. These results suggest that IL-1 and ectopic expression of TAB1 both activate TAK1 via autophosphorylation of Ser-192.
  Evidence (PMID 20538596; in vitro): Analyses of phosphorylation site mutants of the activation segment indicate that autophosphorylation of Ser-192 precedes TAB1 phosphorylation and is followed by sequential phosphorylation of Thr-178, Thr-187, and finally Thr-184. Finally, we present a model for the chronological order of events governing TAB1-induced TAK1 autoactivation.

MAP3K7 up-regulates IKK-complex (complex) by phosphorylation.
  Evidence (PMID 11460167; Homo sapiens): Tak1 kinase complex phosphorylates and activates ikk in a manner that depends on traf6 and ubc13-uev1a

MAP3K7 destabilizes NFKBIA (indirect).
  Evidence (PMID 9480845; Homo sapiens, HeLa cell): Overexpression of tak1 together with its activator protein, tak1 binding protein 1 (tab1), induced the nuclear translocation of nf-kappa b p50/p65 heterodimer accompanied by the degradation of i kappa b alpha and i kappa b beta, and the expression of kappa b-dependent reporter gene.

TNFRSF1A (Tumor necrosis factor receptor superfamily member 1A) up-regulates the activity of TRADD by binding.
  Evidence (PMID 11502070; Homo sapiens): The death domain of tnfrsf1a provides a novel molecular interface that interacts specifically with the death domain of tradd.
  Evidence (PMID 7758105; Homo sapiens, HEK-293 cell): We have identified a novel 34 kda protein, designated tradd, that specifically interacts with an intracellular domain of tnfr1 tradd interacts with the death domain of tnfrsf1a to initiate distinct signaling cascades for two of the most important biological activities of tnf, nf-kb activation and programmed cell death tradd, a novel protein that specifically interacts with the death domain of tnfr1 and activates signaling pathways for both of these activities when overexpressed.
  Evidence (PMID 21232017; Mus musculus, MEF cell, macrophage): TRADD and RIP1 contain a C‐terminal death domain which mediates binding to the death domain of TNFR1. Upon association with ligated TNFR1, TRADD further recruits the adapter protein TRAF2 via its N‐terminal TRAF‐binding domain

TNFRSF1A up-regulates TRAF2.
  Evidence (PMID 10795740; Homo sapiens): We found that TNF-R1-mediated IKK activation requires both RIP and TRAF2 proteins. Although TRAF2 or RIP can be independently recruited to the TNF-R1 complex, neither one of them alone is capable of transducing the TNF signal that leads to IKK activation

TNFRSF1A destabilizes NFKBIA (indirect).
  Evidence (PMID 21232017; Mus musculus, MEF cell, macrophage): Tnfr1-induced phosforylation and degradarionn of ikb are almost completely abolished in tradd-deficient mefs,these hallmarks of classical nf-kn signaling are only attenuated in tradd-deficient macrophage.

TAB3 (TGF-beta-activated kinase 1 and MAP3K7-binding protein 3) up-regulates the activity of MAP3K7 by binding.
  Evidence (PMID 14670075; Homo sapiens): We have identified a new binding partner of the tgfbeta (transforming growth factor-beta)-activated protein kinase (tak1), termed tab.two distinct tak1 complexes are present in cells. One comprises tak1 complexed with tab1 and tab2, and the other tak1 complexed with tab1 and tab3 (tak1-binding protein-3). Both complexes are activated in response to tumour necrosis factor-alpha or interleukin-1.

TAB2 (TGF-beta-activated kinase 1 and MAP3K7-binding protein 2) up-regulates the activity of MAP3K7 by binding.
  Evidence (PMID 14670075; Homo sapiens): Our results indicate that two distinct TAK1 complexes are present in cells. One comprises TAK1 complexed with TAB1 and TAB2, and the other TAK1 complexed with TAB1 and TAB3. Both complexes are activated in response to tumour necrosis factor-alpha or interleukin-1 in human epithelial KB cells or bacterial lipopolysaccharide in RAW264.7 macrophages
  Evidence (PMID 14633987; Homo sapiens): These results suggest that TAB2 and TAB3 function redundantly as mediators of TAK1 activation in IL-1 and TNF signal transduction.
  Evidence (PMID 8638164; Homo sapiens): The yeast two-hybrid system has now revealed two human proteins, termed tab1 and tab2 (for tak1 binding protein), that interact with tak1. Overproduction of tab1 enhanced activity of the plasminogen activator inhibitor 1 gene promoter, which is regulated by tgf-beta, and increased the kinase activity of tak1. . These results define tab2 as an adaptor linking tak1 and traf6 and as a mediator of tak1 activation in the il-1 signaling pathway . taken together, these results indicate that polyubiquitination of rip1 mediates the independent recruitment of tab2 and nemo, which in turn recruits tak1 and ikk, respectively, to tnf-r1.

IKK-complex (complex: IKBKB, CHUK, IKBKG) up-regulates NfKb-p65/p50 (complex) by phosphorylation.
  Evidence (PMID 15489227; Homo sapiens): Chromatographic fractionation of cell extracts allowed the identification of two distinct enzymatic activities phosphorylating ser-536. Peak 1 represents an unknown kinase, whereas peak 2 contained ikkalpha, ikkbeta, ikkepsilon, and tbk1. collectively, our results provide evidence for at least five kinases that converge on ser-536 of p65 and a novel function for this phosphorylation site in the recruitment of components of the basal transcriptional machinery to the interleukin-8 promoter.
  Evidence (PMID 19609947; Homo sapiens, HEK-293 cell): Our data suggest that the stimulation of nfkb by akt is dependent on the phosphorylation of p65 at s534, mediated by ikk (ikb kinase) alfa and beta.

IKK-complex (complex) down-regulates IKK-complex (complex) by phosphorylation.
  Evidence (PMID 10195894; Homo sapiens): Once activated, ikkbeta autophosphorylated at a carboxyl-terminal serine cluster. Such phosphorylation decreased ikk activity and may prevent prolonged activation of the inflammatory response

IKK-complex (complex) down-regulates NFKBIA by phosphorylation at Ser32 (LLDDRHDsGLDSMKD), Ser36 (RHDSGLDsMKDEEYE).
  Evidence (PMID 9346241; Homo sapiens): We described the purification of a 900 kda protein kinase complex, the ikb kinase (ikk), that phosphorylates ikbalfa and ikbbeta at the sites that mediate their ubiquitination and degradation
  Evidence (PMID 21232017; Homo sapiens): Tak1 become activated and then phosphorilates and activates ikk2 which in turn now phosphorylates ikba, marking it for k48-ubiquitination and proteasomal degradation

IKK-complex (complex) destabilizes NFKBIA by phosphorylation at Ser36 (RHDSGLDsMKDEEYE).
  Evidence (PMID 9346241; Homo sapiens, HeLa cell): We described the purification of a 900 kda protein kinase complex, the ikb kinase (ikk), that phosphorylates ikbalfa and ikbbeta at the sites that mediate their ubiquitination and degradation

IKK-complex (complex) down-regulates the activity of CYLD by phosphorylation at Ser418 (TTENRFHsLPFSLTK).
  Evidence (PMID 15870263; Homo sapiens, JURKAT cell): In response to cellular stimuli, CYLD undergoes rapid and transient phosphorylation, which is required for signal-induced TRAF2 ubiquitination and activation of downstream signaling events. Interestingly, the CYLD phosphorylation requires IkappaB kinase gamma (IKKgamma) and can be induced by IKK catalytic subunits.

NFKBIA (NF-kappa-B inhibitor alpha) down-regulates the activity of NfKb-p65/p50 (complex) by binding.
  Evidence (PMID 9914500; Homo sapiens): In nonstimulated cells, nf-kappab is present in the cytosol where it is complexed to its inhibitor ikappab however, we found that only one of the activities, namely the ikk1/2 complex, exists as a pre-assembled kinase-substrate complex in which the ikks are directly or indirectly associated with several nf-kappab-related and ikappab-related proteins: rela, relb, crel, p100, p105, ikappa balpha, ikappa bbeta and ikappa bepsilon.
  Evidence (PMID 1340770; Homo sapiens): Nf-kappa b is an inducible transcription factor comprised of a 50-kd (p50) and a 65-kd (p65) subunit. Induction of nf-kappa b activity, which is a critical event in many signal transduction pathways, involves release from a cytoplasmic inhibitory protein, i kappa b, followed by translocation of the active transcription factor complex into the nucleus. we demonstrate by in vitro and in vivo methods that the recently cloned i kappa b/mad-3 interacts with both the p50 and p65 subunits of nf-kappa b

TRAF2 (TNF receptor-associated factor 2) up-regulates the activity of RIPK1 by binding.
  Evidence (PMID 21232017; Mus musculus, MEF cell, macrophage): Rip1 is known to directly interact with traf2

TRAF2 up-regulates the activity of RIPK1 by ubiquitination at Lys377 (NEPSLQSkLQDEANY).
  Evidence (PMID 15175328; Mus musculus, MEF cell): Taken together, these data suggest that Traf2 may be the E3 ubiquitin ligase that initiates TNF-α signaling, potentially by ubiquitinating Rip1. In the absence of Traf2, TNF-alpha-induced ubiquitination of Rip1 is impaired, suggesting that Traf2 may be the E3 ubiquitin ligase responsible for the TNF-alpha-dependent, ubiquitination of Rip1. Finally, recruitment of the ubiquitinated Tak1 complex is dependent on the presence of Rip1, suggesting that Rip1 ubiquitination rather than its phosphorylation is critical in signaling.
  Evidence (PMID 18621737; Homo sapiens): Following binding to tradd, traf2 was thought to mediate non-degradative lys-63-linked polyubiquitination of rip1 via its ring e3 ligase domain. Rip1 is known to directly interact with traf2.
  Evidence (PMID 21232017; Mus musculus, MEF cell, macrophage): Following binding to tradd, traf2 was thought to mediate non-degradative lys-63-linked polyubiquitination of rip1 via its ring e3 ligase domain. Rip1 is known to directly interact with traf2.
  Evidence (PMID 9712898; Homo sapiens): Following binding to tradd, traf2 was thought to mediate non-degradative lys-63-linked polyubiquitination of rip1 via its ring e3 ligase domain. Rip1 is known to directly interact with traf2.
  Evidence (PMID 8702708; Homo sapiens, HEK-293 cell): Following binding to tradd, traf2 was thought to mediate non-degradative lys-63-linked polyubiquitination of rip1 via its ring e3 ligase domain. Rip1 is known to directly interact with traf2.

TRAF2 up-regulates RIPK1.
  Evidence (PMID 10795740; Homo sapiens): We found that TNF-R1-mediated IKK activation requires both RIP and TRAF2 proteins. Although TRAF2 or RIP can be independently recruited to the TNF-R1 complex, neither one of them alone is capable of transducing the TNF signal that leads to IKK activation

TRAF2 up-regulates the activity of MAP3K7 by ubiquitination at Lys158 (ALIHRDLkPPNLLLV).
  Evidence (PMID 20038579; Homo sapiens, HEK-293 cell): Tumor necrosis factor receptor-associated factors 2 and 6 (traf2 and -6) act as the ubiquitin e3 ligases to mediate lys63-linked tak1 polyubiquitination at the lys158 residue in vivo and in vitro. Lys(63)-linked TAK1 polyubiquitination at the Lys(158) residue is required for TAK1-mediated IKK complex recruitment.

TRAF2 up-regulates the activity of UBE2N by binding.
  Evidence (PMID 18635759; Homo sapiens, fibrosarcoma cell): Traf2, ubc13, and ikkgamma were required for complex assembly and activation of mekk1 and mapk cascades.

TRADD (Tumor necrosis factor receptor type 1-associated DEATH domain protein) up-regulates the activity of FADD by binding.
  Evidence (PMID 8565075; Homo sapiens, HEK-293 cell): The strong interaction between tradd and fadd occurs via their death domains.
  Evidence (PMID 18545270; Homo sapiens): Tradd recruits fadd

TRADD up-regulates the activity of RIPK1 by binding.
  Evidence (PMID 8612133; Homo sapiens): We show that tradd interacts strongly with rip;rip is a serinethreonine kinase that is recruited by tradd to tnfr1 in a tnf-dependent process.

TRADD up-regulates the activity of TRAF2 by binding.
  Evidence (PMID 27383048; Homo sapiens, HEK-293 cell): Upon stimulation with TNFα, TNFR1 recruits TRADD, which provides a scaffold for the assembly of complex I at the plasma membrane by binding with RIP1, TRAF2 and cIAP.
  Evidence (PMID 14585074; Mus musculus): Tradd mediates recruitment of the traf2 adaptor protein
  Evidence (PMID 18621737; Mus musculus, fibrosarcoma cell): The high affinity of the tradd-traf2 interaction is required for efficient suppression of apoptosis upon stimulation of the tumor necrosis factor receptor1 (tnfr1), tnf-receptor-associated death domain (tradd) provides a scaffold for the assembly of complex i at the plasma membrane by binding receptor interacting protein 1 (rip1), tnfreceptor- associated factor 2 ,traf2 these results provide evidence that tradd can serve as an adaptor protein and recruit traf1, traf2, or both to tnfrsf1a. The demonstration that tradd interacts with traf2 and fadd, and can recruit both to tnfrsf1a, suggested that traf2 and fadd may be involved in tnfrsf1a tradd-mediated signaling. That these interactions define two distinct signaling pathways emanating from tradd (figure 9) is supported by the ability of traf2 and fadd to activate nf-kb and induce apoptosis, respectively.

CYLD (Ubiquitin carboxyl-terminal hydrolase CYLD) down-regulates TRAF6 by deubiquitination.
  Evidence (PMID 12917689; Homo sapiens, skin): The nf-kappab activation by cyld is mediated, at least in part, by the deubiquitination and inactivation of tnfr-associated factor 2 (traf2) and, to a lesser extent, traf6.

CYLD up-regulates the activity of MAP3K7 by deubiquitination.
  Evidence (PMID 29291351; Mus musculus): Mechanistically, CYLD interacts directly with the kinase TAK1 and removes its K63-linked polyubiquitin chain, which blocks downstream activation of the JNK-p38 cascades.

CYLD down-regulates the activity of TRAF2 by deubiquitination.
  Evidence (PMID 12917691; Homo sapiens): Cyld also interacts directly with tumour-necrosis factor receptor (tnfr)-associated factor 2 (traf2), an adaptor molecule involved in by members of the family of tnf/nerve growth factor receptors. (articolo-abstract)

UBE2N (Ubiquitin-conjugating enzyme E2 N) up-regulates the activity of TRAF2 by ubiquitination.
  Evidence (PMID 14713952; Homo sapiens, lymphoma cell): Intact ring and zinc finger domains are required for tnfalfa-induced traf2 ubiquitination, which is also dependent on ubc13. Traf2 ubiquitination coincides with its translocation to the insoluble cellular fraction, resulting in selective activation of jnk. Ubc13 expression by rnai resulted in tnfalfa-induced traf2 translocation and impaired activation of jnk but not of ikk or p38.

UBE2N up-regulates the activity of UBE2V1 by binding.
  Evidence (PMID 20551964; Homo sapiens): Ubc13, the partner of rnf8 and rnf168, usually cooperates with an e2-like protein, uev1 (also known as ube2v1) or mms2 (also known as ube2v2), for the synthesis of lys63-linked polyubiquitin chains.

UBE2V1 (Ubiquitin-conjugating enzyme E2 variant 1) up-regulates the activity of TRAF6 by binding.
  Evidence (PMID 11057907; Homo sapiens, HEK-293 cell): We find that traf6, a ring domain protein, functions together with ubc13/uev1a to catalyze the synthesis of unique polyubiquitin chains linked through lysine-63 (k63) of ubiquitin

Genes: BTRC, CHUK, CUL1, CYLD, FADD, FAS, FASLG, IKBKB, IKBKG, ITCH, MAP3K7, NFKB1, NFKBIA, RELA, RIPK1, RNF11, SKP1, TAB2, TAB3, TAX1BP1, TNF, TNFAIP3, TNFRSF1A, TRADD, TRAF2, TRAF6, UBE2N, UBE2V1

Pathway: NF-KB Canonical
SIGNOR pathway: SIGNOR-NFKBCView

The NF-kB family of transcription factors plays important roles in the immune system. Two signaling pathways lead to the activation of NF-kB, known as the classical (canonical) pathway and the non-canonical (alternative) pathway. The common regulatory step is activation of an IkB kinase (IKK) complex consisting of catalytic kinase subunits (IKKalpha and/or IKKbeta) and the regulatory non-enzymatic scaffold protein NEMO (NF-kB essential modulator also known as IKKgamma). Activation of NF-kB dimers is due to IKK-mediated phosphorylation-induced proteasomal degradation of IkB, enabling the active NF-kB transcription factor subunits to translocate to the nucleus and induce target gene expression. The canonical NF-kB pathway is induced by several signals including antigens, TLR ligands and cytokines such as TNF. It uses a wide variety of signaling adaptors to engage and activate the IKKbeta subunit of the IKK complex. IKKbeta phosphorylation of classical IkB proteins bound to NF-kB dimers such as p50-p65 results in ubiquitination (Ub) of IkB and proteasome-induced degradation.